T-cell receptor (TCR) signaling pathway
Thymus transcriptome reveals novel pathways in response to avian pathogenic Escherichia coli infection. H. Sun, et al. Poult Sci. 2016 Dec;95(12):2803-2814. PMC5144662, F6

T-cell receptor (TCR) signaling pathway. Red = significantly up-regulated differentially expressed genes. Green = significantly down-regulated differentially expressed genes. dpi, d post-infection; FC, fold change; FDR, false discovery rate; NA, none available.

Automatic matches of the figure's words to Homo sapiens gene names (unchecked): LAT, LAT2, GRB2, CTLA4, ZAP70, GRAP2, CD4, CD3D, PAK4, LCK, NFATC2, PTPN6, NFATC1, PAK2, ICOS, CD28, CBL, MAP3K14, HRAS, IL2, RHOA, IL4, JUN, CD3E, FOS, IL5, CD3G, NFKB2, FYN, CSF2, IKBKB, CDK4
